Casp6 (MGI:MGI:1312921)
Organism: Mus musculus
Type: Gene Ontology causal activity model

Annotated activities:
- Casp6 has endopeptidase activity; input Park7 [PMID 22555455]
- Casp6 acts causally upstream of or within regulation of apoptotic process [PMID 12819136]
- Casp6 acts causally upstream of or within proteolysis [PMID 12819136]
- Casp6 has peptidase activity [PMID 12819136]
- Casp6 has protein binding; input Cryaa [PMID 16439475]